Pathway figure: Trimethylamine N-Oxide: A Link among Diet, Gut Microbiota, Gene Regulation of Liver and Intestine Cholesterol Homeostasis and HDL Function
Paper: Trimethylamine N-Oxide: A Link among Diet, Gut Microbiota, Gene Regulation of Liver and Intestine Cholesterol Homeostasis and HDL Function. Marina Canyelles, et al. Int J Mol Sci. 2018 Oct;19(10):3228. PMC6214130, F2
Possible Homo sapiens genes, matched automatically to the figure's text: ABCA1, CD36, ABCG1, CYP7A1, CYP27A1, FMO3, PPARA
Possible Mus musculus genes, matched automatically to the figure's text: Abca1, Cd36, Abcg1, ba, Cyp7a1, Cyp27a1, Fmo3, Ppara

Caption: A schematic representation of pathways linking the gut microbiota, the formation of trimethylamine-N-oxide (TMAO) by flavin monooxygenase (FMO) 3 and the regulation of enterohepatic bile acid (BA) and cholesterol metabolism and macrophage reverse cholesterol transport (RCT) pathways. Black arrows indicate movement of TMA/TMAO and cholesterol through the body. Blunt-end arrows indicate activation (+) or inhibition (-) of specified receptors and transporters or pathways. Gut microbiota metabolism of choline and l-carnitine results in the formation of trimethylamine (TMA). In the liver, FMO3 converts TMA into TMAO. The potential effects of TMAO on the proatherogenic pathways include the promotion of foam cell formation by increasing macrophage scavenger receptors (↑) and the downregulation of the main liver bile acid (BA) synthetic enzymes, cyp7a1 and cyp27a1. Downregulation of these rate-limiting enzymes reduces intracellular levels of BA (↓). The BA pool size could impact the farnesoid X receptor (FXR)-mediated regulation of FMO3. In turn, this enzyme may regulate the liver X receptor (LXR) and peroxisome proliferator-activated receptor (PPAR) α signaling pathways, reducing liver inflammation (↓) and promoting hepatic lipogenesis and gluconeogenesis (↓). FMO3 impairs the cholesterol flux into the nonbiliary transintestinal cholesterol export (TICE) pathway (↓). TMAO also reduces Niemann-Pick C1-Like 1 (NPC1L1) and adenosine triphosphate-binding cassette (ABC) G5/G8 expression (↓), and inhibits intestinal cholesterol absorption. Collectively, the effects of TMAO/FMO3 on BA homeostasis and TICE impair the macrophage-to-feces RCT (↓).
